EC 1.14.13.180: aklavinone 12-hydroxylase (BRENDA)
Synonyms: DnrF, RdmE
BRENDA pathways: daunorubicin biosynthesis
KEGG pathways: Biosynthesis of secondary metabolites; Biosynthesis of type II polyketide products
MetaCyc pathways: daunorubicin biosynthesis

Hwang, C.K.; Kim, H.S.; Hong, Y.S.; Kim, Y.H.; Hong, S.K.; Kim, S.J.; Lee, J.J. Expression of Streptomyces peucetius genes for doxorubicin resistance and aklavinone 11-hydroxylase in Streptomyces galilaeus ATCC 31133 and production of a hybrid aclacinomycin (1995), Antimicrob. Agents Chemother., 39, 1616-1060.
Organisms: Streptomyces peucetius
Cloning: expression in doxorubicin-sensitive Streptomyces galilaeus ATCC 31133. Transformation of Streptomyces galilaeus ATCC 31133 with plasmid pMC213 containing the aklavinone 11-hydroxylase gene (dnrF) results in the production of many red pigments. A new metabolite is purified, and the position of the newly introduced hydroxyl group is determined. The result indicates that the aklavinone 11-hydroxylase gene is stably expressed in Streptomyces galilaeus ATCC 31133 and that it gives rise to a hybrid aclacinomycin A which shows highly specific in vitro cytotoxicity against leukemia and melanoma cell lines
Names used: DnrF

Niemi, J.; Wang, Y.; Airas, K.; Ylihonko, K.; Hakala, J.; Mäntsälä, P. Characterization of aklavinone-11-hydroxylase from Streptomyces purpurascens (1999), Biochim. Biophys. Acta, 1430, 57-64.
Organisms: Streptomyces purpurascens
Natural substrates and products: aklavinone + NADPH + H+ + O2 -> epsilon-rhodomycinone + NADP+ + H2O
Substrates and products: aklavinone + NADH + H+ + O2 -> epsilon-rhodomycinone + NAD+ + H2O (the enzyme participates in the biosynthesis of daunorubicin, doxorubicin and rhodomycins)
Cofactors: FAD (the enzyme is a FAD monooxygenase); NADH (aklavinone-11-hydroxylase can use both NADH and NADPH as coenzyme but it is slowly inactivated in the presence of NADH); NADPH (aklavinone-11-hydroxylase can use both NADH and NADPH as coenzyme but it is slowly inactivated in the presence of NADH)
Inhibitors (-): 2,3-Butanedione; Phenylglyoxal (NADPH protects against inactivation of aklavinone-11-hydroxylase by phenylglyoxal)
KM: 0.01 mM for aklavinone (pH and temperature not specified in the publication); 2 mM for NADPH (pH and temperature not specified in the publication)
Function: physiological function (the enzyme participates in the biosynthesis of daunorubicin, doxorubicin and rhodomycins)
Subunits: monomer (1 * 60000)
Molecular weight: 60000 Da (1 * 60000)
Cloning: overexpression of the gene in Streptomyces lividans
Names used: RdmE

Wang, Y.; Niemi, J.; Mäntsälä, P. Modification of aklavinone and aclacinomycins in vitro and in vivo by rhodomycin biosynthesis gene products (2002), FEMS Microbiol. Lett., 208, 117-122.
Organisms: Streptomyces purpurascens
Natural substrates and products: aklavinone + NADPH + H+ + O2 -> epsilon-rhodomycinone + NADP+ + H2O (the enzyme is involved in the biosynthesis of the anthracycline antibiotic daunorubicin/doxorubicin pathway. During the biosynthesis of L-rhodomycins, RdmE first modifies aklavinone at C-11, and epsilon-rhodomycinone or aklavinone is subsequently glycosylated)
Substrates and products: 11-deoxy-beta-L-rhodomycinone + NADPH + H+ + O2 -> beta-rhodomycinone + NADP+ + H2O (11-deoxy-L-rhodomycinone is a better substrate than aklavinone); aklavinone + NADPH + H+ + O2 -> epsilon-rhodomycinone + NADP+ + H2O (about 60% compared to the activity with 11-deoxy-L-rhodomycinone); no activity with decarbomethoxyaklavinone or 15-demethoxyaklavinone
Function: physiological function (the enzyme is involved in the biosynthesis of the anthracycline antibiotic daunorubicin/doxorubicin pathway)
Names used: RdmE

Hong, Y.S.; Hwang, C.K., Hong, S.K.; Kim, Y.H.; Lee, J.J. Molecular cloning and characterization of the aklavinone 11-hydroxylase gene of Streptomyces peucetius subsp. caesius ATCC 27952 (1994), J. Bacteriol., 176, 7096-7101.
Organisms: Streptomyces peucetius, Streptomyces peucetius caesius ATCC 27952
Protein: dnrF (P72495) [Streptomyces peucetius, Streptomyces peucetius caesius ATCC 27952]
Names used: DnrF [Streptomyces peucetius]

Niemi, J.; Mäntsälä, P. Nucleotide sequences and expression of genes from Streptomyces purpurascens that cause the production of new anthracyclines in Streptomyces galilaeus (1995), J. Bacteriol., 177, 2942-2945.
Organisms: Streptomyces purpurascens
Subunits: x * 57436, calculated from sequence
Molecular weight: 57436 Da (x * 57436, calculated from sequence)
pI: 4.8 (calculated from sequence)
Names used: RdmE

Lindqvist, Y.; Koskiniemi, H.; Jansson, A.; Sandalova, T.; Schnell, R.; Liu, Z.; Mäntsälä, P.; Niemi, J.; Schneider, G. Structural basis for substrate recognition and specificity in aklavinone-11-hydroxylase from rhodomycin biosynthesis (2009), J. Mol. Biol., 393, 966-977.
Organisms: Streptomyces purpurascens
Protein: rdmE (Q54530)
Cofactors: FAD (the enzyme contains a FAD-binding domain)
Variants: R373X (mutants at position Arg373 retain catalytic activity close to wild-type level); Y224F (inactive mutant enzyme)
Crystal structure: crystal structure of a ternary complex of this enzyme from Streptomyces purpurascens, RdmE, with FAD and the substrate aklavinone
Names used: RdmE

Filippini, S.; Solinas, M.M.; Breme, U.; Schlüter, M.B.; Gabellini, D.; Biamonti, G.; Colombo, A.L.; Garofano, L. Streptomyces peucetius daunorubicin biosynthesis gene, dnrF: sequence and heterologous expression (1995), Microbiology, 141, 1007-1016.
Organisms: Streptomyces peucetius, Streptomyces peucetius ATCC 29050
Protein: dnrF (P32009) [Streptomyces peucetius, Streptomyces peucetius ATCC 29050]
Natural substrates and products: aklavinone + NADPH + H+ + O2 -> epsilon-rhodomycinone + NADP+ + H2O [Streptomyces peucetius, Streptomyces peucetius ATCC 29050]
Substrates and products: aklavinone + NADPH + H+ + O2 -> epsilon-rhodomycinone + NADP+ + H2O (modifications of the aklavinone molecule can influence the efficiency of the hydroxylation carried out by DnrF. While molecules modified in positions C-10 and C-13 are hydroxylated as efficiently as aklavinone (11-deoxycarminomycinone conversion), molecules 14-hydroxylated or 4-methylated are very poor substrates (11-deoxy-4-demethyladriamycinone and 11-deoxydaunomycinone conversion)) [Streptomyces peucetius, Streptomyces peucetius ATCC 29050]
Cofactors: NADPH (the DnrF enzyme contains two motifs that are common to a number of FAD- and NADPH-dependent enzymes. The enzyme catalyses the aklavinone 11-hydroxylation in a NADPH-dependent reaction) [Streptomyces peucetius]
Subunits: x * 52000 [Streptomyces peucetius]
Molecular weight: 52000 Da (x * 52000) [Streptomyces peucetius]
pH optimum: 7.7 (assay at) [Streptomyces peucetius]
Temperature optimum: 37 °C (assay at) [Streptomyces peucetius]
Cloning: heterologous expression of dnrF in Streptomyces liwidans TK23 and in Escherichia coli. Since the fusion protein does not show any hydroxylase activity, the dnrF gene is cloned into the pT7-7 vector that allows the expression of an unfused DnrF protein [Streptomyces peucetius]
Names used: DnrF [Streptomyces peucetius]

Yang, D.; Jang, W.D.; Lee, S.Y. Production of carminic acid by metabolically engineered Escherichia coli (2021), J. Am. Chem. Soc., 143, 5364-5377 .
Organisms: Streptomyces peucetius
Protein: dnrF (P32009)
Substrates and products: C-glucosyl flavokermesic acid + NADPH + H+ + O2 -> carminic acid + NADP+ + H2O; flavokermesic acid + NADPH + H+ + O2 -> kermesic acid + NADP+ + H2O
KM: 0.0433 mM for flavokermesic acid (mutant P217K, pH not specified in the publication, temperature not specified in the publication); 0.0568 mM for flavokermesic acid (wild-type, pH not specified in the publication, temperature not specified in the publication)
Variants: M56A (2fold increase in synthesis of kermesic acid); P217K (2.2fold increase in synthesis of kermesic acid); P217K/M56A (significant decrease in synthesis of kermesic acid)
Crystal structure: homology modeling of structure using RdmE from Streptomyces purpurascens, PDB ID 3IHG
Application: synthesis (biosynthesis of carminic acid from glucose in engineered Escherichia coli. Expression of an optimized type II polyketide synthase machinery from Photorhabdus luminescens enables a high-level production of flavokermesic acid upon coexpression of the cyclases ZhuI and ZhuJ from Streptomyces sp. R1128. Mutants of aklavinone 12-hydroxylase (DnrF) from Streptomyces peucetius and C-glucosyltransferase (GtCGT) from Gentiana triflora with 2-5fold enhanced conversion efficiencies can perform hydroxylation and C-glucosylation of flavokermesic acid, respectively, resulting in 0.63 mg/l of carminic acid production from glucose)
Names used: aklavinone 12-hydroxylase; DnrF